cephalosporin 87/312 (cpd25612) in ModelSEED biochemistry

formula C21H15N4O8S2, charge -1, mass 516.0; SMILES O=C(Cc1cccs1)NC1C(=O)N2C(C(=O)[O-])=C(/C=C/c3ccc([N+](=O)[O-])cc3[N+](=O)[O-])CSC12; InChIKey LHNIIDJCEODSHA-ONEGZZNKSA-M

MetaCyc CPD-9230

Formed in:
- H2O [inside] + ATP [inside] + cephalosporin 87/312 [inside] => ADP [inside] + Phosphate [inside] + H+ [inside] + cephalosporin 87/312 [outside] (rxn18862, EC 3.6.3.44)